Arginine and proline metabolism in Pseudomonas aeruginosa UCBPP-PA14
Subsystem of Pseudomonas aeruginosa PA14 (BioModels MODEL2205090001), a genome-scale metabolic model of Pseudomonas aeruginosa UCBPP-PA14. It holds 43 reactions and 56 genes.
The model assigns no subsystems; reactions are grouped by the KEGG pathway of their KEGG reaction, so a group may be only a fragment of its pathway.

1. Acetylornithine deacetylase, EC 3.5.1.16, 3.5.1.14, 2.3.1.1, 2.3.1.35
   N2-Acetyl-L-ornithine + H2O => Acetate + Ornithine  (cytosol)
   Genes: PA14_68770 or PA14_57210

2. Ornithine carbamoyltransferase, EC 2.1.3.3
   Carbamoyl phosphate + Ornithine <=> L-Citrulline + H+ + Phosphate  (cytosol)
   Genes: PA14_18610 and PA14_68340

3. Argininosuccinate synthase, EC 6.3.4.5
   L-Aspartate + ATP + L-Citrulline => AMP + N(omega)-(L-Arginino)succinate + H+ + Diphosphate  (cytosol)
   Genes: PA14_18740

4. Argininosuccinate lyase, EC 4.3.2.1
   N(omega)-(L-Arginino)succinate <=> L-Arginine + Fumarate  (cytosol)
   Genes: PA14_69500

5. Arginine decarboxylase, EC 4.1.1.19
   L-Arginine + H+ => Agmatine + CO2  (cytosol)
   Genes: PA14_63990 or PA14_41020

6. Agmatine deaminase, EC 3.5.3.12
   Agmatine + H2O => H+ + Ammonium + N-Carbamoylputrescine  (cytosol)
   Genes: PA14_03810

7. Arginine deiminase, EC 3.5.3.6
   L-Arginine + H2O => L-Citrulline + Ammonium  (cytosol)
   Genes: PA14_68330

8. L Arginine pyruvate transaminase, EC 2.6.1.84
   L-Arginine + Pyruvate <=> L-Alanine + 2-Oxoarginine  (cytosol)
   Genes: PA14_65770

9. Oxoarginine decarboxylase, EC 4.1.1.75
   H+ + 2-Oxoarginine => CO2 + 4-Guanidinobutanal  (cytosol)
   Genes: PA14_65795

10. 4 Guanidinobutanoate, EC 1.2.1.54, 1.2.1.-
   H2O + Nicotinamide adenine dinucleotide + 4-Guanidinobutanal => 2 H+ + Nicotinamide adenine dinucleotide - reduced + 4 Guanidinobutanoate  (cytosol)
   Genes: PA14_70140

11. 4-Guanidinobutanoate amidinohydrolase, EC 3.5.3.7
   H2O + 4 Guanidinobutanoate => 4-Aminobutanoate + Urea  (cytosol)
   Genes: PA14_46070

12. Urease, EC 3.5.1.5
   2 H+ + H2O + Urea => CO2 + 2 Ammonium  (cytosol)
   Genes: PA14_64350 and PA14_64370 and PA14_64390 and PA14_64335 and PA14_64650 and PA14_64660 and PA14_64670 and PA14_64680

13. Arginine succinyltransferase, EC 2.3.1.109
   L-Arginine + Succinyl-CoA => Coenzyme A + H+ + N2-Succinyl-L-arginine  (cytosol)
   Genes: PA14_52690 and PA14_52700

14. Succinylarginine dihydrolase, EC 3.5.3.23
   2 H+ + 2 H2O + N2-Succinyl-L-arginine => CO2 + 2 Ammonium + N2-Succinyl-L-ornithine  (cytosol)
   Genes: PA14_52660

15. Succinylornithine transaminase, EC 2.6.1.81, 2.6.1.11, 2.6.1.17
   2-Oxoglutarate + N2-Succinyl-L-ornithine => L-Glutamate + N2-Succinyl-L-glutamate 5-semialdehyde  (cytosol)
   Genes: PA14_52720

16. N-acetylglutamate synthase, EC 2.3.1.1, 2.3.1.35
   Acetyl-CoA + L-Glutamate => N-Acetyl-L-glutamate + Coenzyme A + H+  (cytosol)
   Genes: PA14_68740 or PA14_57210

17. Acetylglutamate kinase, EC 2.7.2.8
   N-Acetyl-L-glutamate + ATP => N-Acetyl-L-glutamyl 5-phosphate + ADP  (cytosol)
   Genes: PA14_70280

18. N-acetyl-g-glutamyl-phosphate reductase, EC 1.2.1.38
   N-Acetyl-L-glutamate 5-semialdehyde + Nicotinamide adenine dinucleotide phosphate + Phosphate <=> N-Acetyl-L-glutamyl 5-phosphate + H+ + Nicotinamide adenine dinucleotide phosphate - reduced  (cytosol)
   Genes: PA14_08480

19. Ornithine transacetylase, EC 2.3.1.35, 2.3.1.1
   N2-Acetyl-L-ornithine + L-Glutamate <=> N-Acetyl-L-glutamate + Ornithine  (cytosol)
   Genes: PA14_57210

20. Ornithine cyclodeaminase, EC 4.3.1.12, 1.4.1.-
   Ornithine => Ammonium + L-Proline  (cytosol)
   Genes: PA14_14020 or PA14_64850

21. Proline dehydrogenase, EC 1.5.99.8, 1.5.-.-, 1.2.1.88, 1.5.5.2
   Flavin adenine dinucleotide oxidized + L-Proline => 1-Pyrroline-5-carboxylate + Flavin adenine dinucleotide reduced + H+  (cytosol)
   Genes: PA14_54170

22. 1-pyrroline-5-carboxylate dehydrogenase, EC 1.5.1.12, 1.2.1.88, 1.5.5.2
   1-Pyrroline-5-carboxylate + 2 H2O + Nicotinamide adenine dinucleotide => L-Glutamate + H+ + Nicotinamide adenine dinucleotide - reduced  (cytosol)
   Genes: PA14_54170

23. Acetylornithine transaminase, EC 2.6.1.11, 2.6.1.17
   N2-Acetyl-L-ornithine + 2-Oxoglutarate <=> N-Acetyl-L-glutamate 5-semialdehyde + L-Glutamate  (cytosol)
   Genes: PA14_52720

24. Glutamine synthetase, EC 6.3.1.2
   ATP + L-Glutamate + Ammonium => ADP + L-Glutamine + H+ + Phosphate  (cytosol)
   Genes: PA14_67600

25. Glutaminase, EC 6.3.5.5, 1.4.1.13, 1.4.7.1, 3.5.1.2, 3.5.1.38, 4.3.3.6, 6.3.4.2, 6.3.5.2, 6.3.5.4
   L-Glutamine + H2O => L-Glutamate + Ammonium  (cytosol)
   Genes: PA14_43320 or PA14_46970

26. Glutamate 5-kinase, EC 2.7.2.11
   ATP + L-Glutamate => ADP + L-Glutamate 5-phosphate  (cytosol)
   Genes: PA14_60420

27. Glutamate-5-semialdehyde dehydrogenase, EC 1.2.1.41
   L-Glutamate 5-phosphate + H+ + Nicotinamide adenine dinucleotide phosphate - reduced => L-Glutamate 5-semialdehyde + Nicotinamide adenine dinucleotide phosphate + Phosphate  (cytosol)
   Genes: PA14_12010

28. L-glutamate 5-semialdehyde dehydratase (spontaneous)
   L-Glutamate 5-semialdehyde => 1-Pyrroline-5-carboxylate + H+ + H2O  (cytosol)
   Genes: PA_s0001

29. Pyrroline-5-carboxylate reductase, EC 1.5.1.2
   1-Pyrroline-5-carboxylate + 2 H+ + Nicotinamide adenine dinucleotide phosphate - reduced => Nicotinamide adenine dinucleotide phosphate + L-Proline  (cytosol)
   Genes: PA14_05150

30. Glutamate dehydrogenase  NAD, EC 1.4.1.4, 1.4.1.2, 1.4.1.3
   L-Glutamate + H2O + Nicotinamide adenine dinucleotide => 2-Oxoglutarate + H+ + Nicotinamide adenine dinucleotide - reduced + Ammonium  (cytosol)
   Genes: PA14_24445

31. Putrescine Transaminase, EC 2.6.1.82, 2.6.1.29, 2.6.1.-
   2-Oxoglutarate + Putrescine => 4-Aminobutanal + L-Glutamate  (cytosol)
   Genes: PA14_03900

32. Aminobutyraldehyde dehydrogenase, EC 1.2.1.3, 1.2.1.-, 1.2.1.19, 1.2.1.54
   4-Aminobutanal + H2O + Nicotinamide adenine dinucleotide => 4-Aminobutanoate + 2 H+ + Nicotinamide adenine dinucleotide - reduced  (cytosol)
   Genes: PA14_70140 or PA14_35880

33. Spermidine dehydrogenase, EC 1.5.99.6
   Flavin adenine dinucleotide oxidized + H2O + Spermidine <=> 1,3-Propanediamine + Flavin adenine dinucleotide reduced + 4-Aminobutanal  (cytosol)
   Genes: PA14_16360

34. Ornithine Decarboxylase, EC 4.1.1.17
   H+ + Ornithine => CO2 + Putrescine  (cytosol)
   Genes: PA14_58630

35. Spermidine synthase, EC 2.5.1.16
   S-Adenosylmethioninamine + Putrescine => 5-Methylthioadenosine + H+ + Spermidine  (cytosol)
   Genes: PA14_63120 or PA14_42690

36. Succinylglutamic semialdehyde dehydrogenase, EC 1.2.1.71
   H2O + Nicotinamide adenine dinucleotide + N2-Succinyl-L-glutamate 5-semialdehyde => 2 H+ + Nicotinamide adenine dinucleotide - reduced + N2-Succinyl-L-glutamate  (cytosol)
   Genes: PA14_52670

37. Succinylglutamate desuccinylase, EC 3.5.1.96
   H2O + N2-Succinyl-L-glutamate => L-Glutamate + Succinate  (cytosol)
   Genes: PA14_52630

38. L-Arginine amidinohydrolase, EC 3.5.3.1, 3.5.3.17, 3.5.3.8, 3.5.3.7
   H2O + L-Arginine => Ornithine + Urea  (cytosol)
   Genes: PA14_46070 or PA14_03770 or PA14_23170

39. Adenosylmethionine decarboxylase, EC 4.1.1.50
   S-Adenosyl-L-methionine + H+ => S-Adenosylmethioninamine + CO2  (cytosol)
   Genes: PA14_08390 or PA14_63110

40. Carbamate kinase, EC 2.7.2.2
   ATP + CO2 + Ammonium <=> ADP + Carbamoyl phosphate + 2 H+  (cytosol)
   Genes: PA14_68350

41. Gamma-glutamyl-gamma aminobutyric acid dehydrogenase, EC 1.2.1.-
   Gamma-glutamyl-gamma-butyraldehyde + H2O + Nicotinamide adenine dinucleotide phosphate <=> Gamma-glutamyl-gamma aminobutyric acid + 2 H+ + Nicotinamide adenine dinucleotide phosphate - reduced  (cytosol)
   Genes: PA14_09710 or PA14_02680

42. Gamma-glutamyl-gamma-aminobutyric acid hydrolase, EC 3.5.1.94
   Gamma-glutamyl-gamma aminobutyric acid + H2O => 4-Aminobutanoate + L-Glutamate  (cytosol)
   Genes: PA14_03870

43. Glutaminase, EC 1.4.1.13, 1.4.7.1, 3.5.1.2, 3.5.1.38, 4.3.3.6, 6.3.4.2, 6.3.5.2, 6.3.5.4, 6.3.5.5
   L-Glutamine + H2O => L-Glutamate + Ammonium  (periplasm)
   Genes: PA14_46970